Reaction: H2O + O2 + D-Glutamate <-> NH3 + H2O2 + 2-Oxoglutarate (SABIO-RK)

Caenorhabditis elegans: D-aspartate oxidase (EC 1.4.3.1), ddo-3 (O01739). Source: Comparative characterization of three D-aspartate oxidases and one D-amino acid oxidase from Caenorhabditis elegans (PMID 20564561).
  H2O + D-Glutamate + O2 => 2-Oxoglutarate + H2O2 + NH3; cofactor FAD; rate law Michaelis-Menten; recombinant; pH 8.3, 37 °C; concentration(FAD) 6e-05 M, kcat 0.76 ± 0.01 s^-1, concentration(unknown compound) 0.00027 to 0.067 mg/ml, Km(D-Glutamate) 0.00068 ± 3e-05 M, kcat/Km(D-Glutamate) 1117 M^-1 s^-1, concentration(D-Glutamate) 0.0005 to 0.08 M
Caenorhabditis elegans: D-aspartate oxidase (EC 1.4.3.1), ddo-1 (O45307). Source: Caenorhabditis elegans has two genes encoding functional d-aspartate oxidases (PMID 17140416).
  D-Glutamate + O2 + H2O => 2-Oxoglutarate + H2O2 + NH3; rate law Michaelis-Menten; recombinant; pH 8.3, 37 °C; Vmax 0.000127 katal g^-1, concentration(D-Glutamate) 0 to 0.04 M, kcat 5.31 s^-1, Km(D-Glutamate) 0.00023 M, kcat/Km(D-Glutamate) 2.307e+04 M^-1 s^-1
Caenorhabditis elegans: D-aspartate oxidase (EC 1.4.3.1), ddo-1 (O45307). Source: Comparative characterization of three D-aspartate oxidases and one D-amino acid oxidase from Caenorhabditis elegans (PMID 20564561).
  O2 + H2O + D-Glutamate => NH3 + 2-Oxoglutarate + H2O2; cofactor FAD; rate law Michaelis-Menten; recombinant; pH 8.3, 37 °C; Km(D-Glutamate) 0.00106 ± 0.00012 M, kcat/Km(D-Glutamate) 3.344e+04 M^-1 s^-1, kcat 35.4 ± 1.1 s^-1, concentration(D-Glutamate) 0.0005 to 0.08 M, concentration(unknown compound) 0.00027 to 0.067 mg/ml, concentration(FAD) 6e-05 M
Caenorhabditis elegans: D-aspartate oxidase (EC 1.4.3.1), ddo-2 (Q19564). Source: Caenorhabditis elegans has two genes encoding functional d-aspartate oxidases (PMID 17140416).
  D-Glutamate + O2 + H2O => NH3 + 2-Oxoglutarate + H2O2; rate law Michaelis-Menten; recombinant; pH 8.3, 37 °C; Km(D-Glutamate) 0.00025 M, Vmax 5.05e-05 katal g^-1, kcat/Km(D-Glutamate) 8427 M^-1 s^-1, concentration(D-Glutamate) 0 to 0.04 M, kcat 2.11 s^-1
Caenorhabditis elegans: D-aspartate oxidase (EC 1.4.3.1), ddo-2 (Q19564). Source: Comparative characterization of three D-aspartate oxidases and one D-amino acid oxidase from Caenorhabditis elegans (PMID 20564561).
  O2 + D-Glutamate + H2O => H2O2 + 2-Oxoglutarate + NH3; cofactor FAD; rate law Michaelis-Menten; recombinant; pH 8.3, 37 °C; concentration(unknown compound) 0.00027 to 0.067 mg/ml, kcat/Km(D-Glutamate) 3759 M^-1 s^-1, Km(D-Glutamate) 0.0008 ± 2e-05 M, concentration(FAD) 6e-05 M, concentration(D-Glutamate) 0.0005 to 0.08 M, kcat 3.01 ± 0.01 s^-1
Homo sapiens: D-aspartate oxidase (EC 1.4.3.1), DDO (Q99489). Source: Comparative characterization of three D-aspartate oxidases and one D-amino acid oxidase from Caenorhabditis elegans (PMID 20564561).
  D-Glutamate + O2 + H2O => 2-Oxoglutarate + H2O2 + NH3; tissue brain; cofactor FAD; rate law Michaelis-Menten; recombinant; pH 8.3, 37 °C; concentration(FAD) 6e-05 M, concentration(D-Glutamate) 0.0005 to 0.08 M, Km(D-Glutamate) 0.04 ± 0.0021 M, concentration(unknown compound) 0.00027 to 0.067 mg/ml, kcat/Km(D-Glutamate) 139 M^-1 s^-1, kcat 5.54 ± 0.13 s^-1
Rhodosporidium toruloides: D-amino-acid oxidase (EC 1.4.3.3), DAO1 (P80324). Source: Engineering the substrate specificity of D-amino-acid oxidase (PMID 12021281).
  O2 + D-Glutamate + H2O => H2O2 + 2-Oxoglutarate + NH3; recombinant; pH 8.5, 25 °C; concentration(O2) 0.000253 M, kcat/Km(D-Glutamate) 13.33 M^-1 s^-1, Km(D-Glutamate) 0.0773 M, kcat 1 s^-1
  D-Glutamate + O2 + H2O => NH3 + 2-Oxoglutarate + H2O2